KLHDC10: innate immunity interactions
Curated in InnateDB. Organism: Homo sapiens.

CUL3 interacts with KLHDC10 (physical association). anti tag coimmunoprecipitation, epithelial cell, embryonic kidney cell line, PMID 21145461
NEDD8 interacts with KLHDC10 (physical association). affinity chromatography technology, PMID 21145461; anti tag coimmunoprecipitation, epithelial cell, embryonic kidney cell line, PMID 21145461